Ortholog: trigger factor
KEGG ortholog K03545
Symbol: tig

## Functional classification
KEGG Orthology (KO) > Not Included in Pathway or Brite > Unclassified: genetic information processing > Protein processing

## Genes in model organisms
Arabidopsis thaliana (thale cress): AT5G55220
Escherichia coli K-12 MG1655: tig
Bacillus subtilis subsp. subtilis 168: tig
Oryza sativa japonica (Japanese rice): 4340846
Mycobacterium tuberculosis H37Rv: tig
Pseudomonas aeruginosa PAO1: tig
Synechocystis sp. PCC 6803: tig

## Cross-references
COG: COG0544
